Reaction catalysed:
- a 3-oxo-Delta(5)-steroid = a 3-oxo-Delta(4)-steroid
Rhea reactions: a 3-oxo-Delta(5)-steroid = a 3-oxo-Delta(4)-steroid (RHEA:14709); cholest-5-en-3-one = cholest-4-en-3-one (RHEA:32187)
Cofactors recorded on its proteins: FAD (5)
Pathways recorded on its proteins:
- Lipid metabolism; steroid biosynthesis (19)
- Steroid hormone biosynthesis (5)
- Steroid metabolism (5)
- Steroid metabolism; cholesterol degradation (5)
- Steroid hormone biosynthesis; dafachronic acid biosynthesis (1)

Swiss-Prot proteins (33 in 24 organisms):
- Acinetobacter baumannii: choxAB (A0A4D6G3C8)
- Bos taurus (Bovine): HSD3B (P14893)
- Brevibacterium sterolicum: choB (P22637)
- Caenorhabditis elegans: hsd-1 (Q9XWF0)
- Canis lupus familiaris (Dog) (Canis familiaris): HSD3B (Q5IFP1)
- Comamonas testosteroni (Pseudomonas testosteroni): ksi (P00947)
- Equus caballus (Horse): HSD3B (O46516)
- Fowlpox virus (strain NVSL) (FPV): FPV046 (Q67477)
- Homo sapiens (Human): HSD3B1 (P14060), HSD3B2 (P26439)
- Macaca mulatta (Rhesus macaque): HSD3B1 (P27365)
- Mesocricetus auratus (Golden hamster): HSD3B1 (Q60555), HSD3B2 (Q64421)
- Monkeypox virus (MPXV): OPG174 (A0A7H0DNE2)
- Mus musculus (Mouse): Hsd3b1 (P24815), Hsd3b2 (P26149), Hsd3b3 (P26150), Hsd3b6 (O35469)
- Mycobacterium tuberculosis (strain ATCC 25618 / H37Rv): Rv1106c (P9WQP7), choD (P9WMV9)
- Mycobacterium tuberculosis (strain CDC 1551 / Oshkosh): MT1137 (P9WQP6), choD (P9WMV8)
- Nocardioides simplex (Arthrobacter simplex): ksdI (P77816)
- Pseudomonas putida (Arthrobacter siderocapsulatus): ksi (P07445)
- Rattus norvegicus (Rat): Hsd3b1 (P22071), Hsd3b (P22072), Hsd3b6 (Q62878)
- Streptomyces sp. (strain SA-COO): choA (P12676)
- Sus scrofa (Pig): HSD3B (Q9N119)
- Vaccinia virus (strain Ankara) (VACV): OPG174 (O57245)
- Vaccinia virus (strain Copenhagen) (VACV): OPG174 (P21097)
- Vaccinia virus (strain Western Reserve) (VACV) (Vaccinia virus (strain WR)): OPG174 (P26670)
- Variola virus (isolate Human/India/Ind3/1967) (VARV) (Smallpox virus): OPG174 (Q89187)

This is EC 5.3.3.1, steroid Delta-isomerase.
Other names: 3-oxosteroid isomerase; Delta(5)-3-ketosteroid isomerase; Delta(5)-3-keto steroid isomerase; Delta(5)-3-oxosteroid isomerase; Delta(5)-steroid isomerase; hydroxysteroid isomerase; steroid isomerase
Class: Isomerases (EC 5.-.-.-) > Intramolecular oxidoreductases (EC 5.3.-.-) > Transposing C=C bonds (EC 5.3.3.-)
